MNXR145287: Pyrophosphate energized proton pump

Reaction: PMF [side 1] + diphosphate [side 1] + H2O [side 1] = PMF [side 2] + H(+) [side 1] + 2 phosphate [side 1]
Mass and charge balanced. Transport between compartments.
Compounds:
- PMF (MNXM01; mnx:PMF), H, charge 1, SMILES [H+]
- diphosphate (MNXM11; chebi:33019), HO7P2, charge -3, SMILES [H]OP(=O)([O-])OP(=O)([O-])[O-]
- H2O (WATER; mnx:WATER), H2O, charge 0, SMILES [H]O[H]
- H(+) (MNXM1; mnx:PROTON), H, charge 1, SMILES [H+]
- phosphate (MNXM9; chebi:43474), HO4P, charge -2, SMILES [H]OP(=O)([O-])[O-]
EC numbers: 3.6.1.1 (inorganic diphosphatase); 7.1.3.1 (H(+)-exporting diphosphatase)

The same reaction in each source database:
- BiGG PPA_1 (Pyrophosphate energized proton pump): 2 Phosphate [cytosol] + H+ [extracellular] = H2O H2O [cytosol] + Diphosphate [cytosol]
- BiGG PPA_1pp (Inorganic diphosphatase (one proton translocation) (periplasm)): 2 Phosphate [cytosol] + H+ [periplasm] = H2O H2O [cytosol] + Diphosphate [cytosol]
- BiGG PPA_2 (Inorganic diphosphatase(oneprotontranslocation)): 2 Phosphate [cytosol] + H+ [lysosome] = H2O H2O [cytosol] + Diphosphate [cytosol]
- MetaCyc TRANS-RXN-370: diphosphate [inside] + H2O [inside] => 2 phosphate [inside] + H+ [outside]
- ModelSEED rxn42569: H2O [inside] + PPi [inside] = 2 Phosphate [inside] + H+ [outside]
